One lipid class (a kind of Fatty acyls and derivatives), from SwissLipids.
SMILES: [*]C=O

Together, these records describe Fatty aldehydes.